Aldh1a2, aldehyde dehydrogenase 1 family, member A2 (Rattus norvegicus)

Lipid-related gene in the LIPID MAPS Proteome Database (LMP012879). Gene ID 116676. UniProt Q63639.

Synonyms: Raldh-2;
Map Location: 8q24
EC Number: 1.2.1.36
Summary: enzyme necessary for the production of retinoic acid; may be associated with congenital diaphragmatic hernia [RGD, Feb 2006]
Catalytic Activity: Retinal + NAD(+) + H(2)O = retinoate + NADH.
Function: Recognizes as substrates free retinal and cellular retinol-binding protein-bound retinal. Does metabolize octanal and decanal but does not metabolize citral, benzaldehyde, acetaldehyde and propanal efficiently.
Pathway: Cofactor metabolism; retinol metabolism.
Similarity: Belongs to the aldehyde dehydrogenase family
Subcellular Location: Cytoplasm.
Subunit: Homotetramer.
Tissue Specificity: Found in testis and less abundantly in lung, brain, heart, liver and kidney.
KEGG pathways: Metabolic pathways; Retinol metabolism
GO function: 3-chloroallyl aldehyde dehydrogenase activity (IEA); retinal binding (IDA); retinal dehydrogenase activity (IDA)
GO process: 9-cis-retinoic acid biosynthetic process (IEA); anterior/posterior pattern specification (IEA); blood vessel development (IEA); cardiac muscle tissue development (IEA); cellular response to retinoic acid (IEA); determination of bilateral symmetry (IEA); embryonic camera-type eye development (IEA); embryonic digestive tract development (IEA); embryonic forelimb morphogenesis (IEA); face development (IEA); heart morphogenesis (IEA); hindbrain development (IEA); kidney development (IEP); liver development (IEP); lung development (IEA); midgut development (IEP); morphogenesis of embryonic epithelium (IEA); negative regulation of cell proliferation (IEA); neural crest cell development (IEA); neural tube development (IEA); neuron differentiation (IEA); pancreas development (IEA); pituitary gland development (IEP); positive regulation of apoptotic process (IEA); positive regulation of cell proliferation (IEA); positive regulation of gene expression (IEA); proximal/distal pattern formation (IEA); regulation of endothelial cell proliferation (IEA); response to cytokine (IEA); response to estradiol (IEP); response to vitamin A (IEP); retinal metabolic process (IEA); retinoic acid biosynthetic process (IMP); retinoic acid metabolic process (IDA); retinoic acid receptor signaling pathway (IEA); retinol metabolic process (IEA); ureter maturation (IEA)
GO component: cytosol (IDA); perinuclear region of cytoplasm (IDA)
Domains: Aldehyde dehydrogenase N-terminal domain; Aldehyde dehydrogenase domain; Aldehyde dehydrogenase, C-terminal; Aldehyde dehydrogenase, cysteine active site; Aldehyde dehydrogenase, glutamic acid active site; Aldehyde/histidinol dehydrogenase